cysmethynil
Mus musculus, Comparative Toxicogenomics Database, MeSH C530692

Effects on cell and tissue processes:
- cysmethynil results in decreased cell population proliferation, in Embryonic Structures, Fibroblasts, Cells, Cultured (PMID 21661760)
- ICMT protein affects the reaction [cysmethynil results in decreased cell population proliferation], in Embryonic Structures, Fibroblasts, Cells, Cultured (PMID 21661760)
